BCL2L2: innate immunity interactions
Curated in InnateDB. Organism: Homo sapiens.

BAK1 interacts with BCL2L2 (physical association). affinity chromatography technology, PMID 10381646; two hybrid, PMID 25416956
BCL2L2 interacts with BIK (physical association). affinity chromatography technology, PMID 10381646; two hybrid, PMID 25416956
BCL2L2 interacts with BMF (physical association). affinity chromatography technology, PMID 11546872; two hybrid, PMID 25416956
BCL2L2 interacts with CCDC155 (physical association). two hybrid, PMID 25416956
BCL2L2 interacts with FATE1 (physical association). two hybrid, PMID 25416956
BCL2L2 interacts with TCF4 (physical association). two hybrid, PMID 25416956